A lipid-related gene of Macaca mulatta (LIPID MAPS Proteome Database).

Together, these records describe LIPK, lipase, family member K (Macaca mulatta).